Type: protein
Organism: Homo sapiens

Curated causal relations that act on it:
- CDK1 (Cyclin-dependent kinase 1) up-regulates the activity of [this protein] by phosphorylation at Thr210 (SEYSMAEtLVGTPYY).
  Evidence (PMID 21642957; Homo sapiens, HeLa cell; done): We now identify Plk1 as [this protein] direct activator and propose a two-step activation mechanism that involves [this protein] sequential phosphorylation by CDK1 and Plk1. while CDK1 activity is necessary for [this protein] phosphorylation in mitosis and the resulting change in electrophoretical mobility, [this protein] Thr210 phosphorylation and mitotic activation requires both CDK1 and Plk1.
- [this protein] ([this protein]) up-regulates [this protein] by phosphorylation at Thr210 (SEYSMAEtLVGTPYY), Ser944 (GQQVGMHsKGTQTAK).
  Evidence (PMID 14660563; Homo sapiens): A previous study (19) using the peptide substrate demonstrated that [this protein] was able to phosphorylate in vitro the thr210 residue within the activation loop, thus indicating the potential ability of [this protein] to autophosphorylate.[this protein] forms a stable, approximately 600-kda complex with fact in the interphase nuclei. Its active form is characterized by phosphorylation-dependent electrophoretic mobility shift and phosphorylation at a conserved residue within the activation loop (thr(210))
  Evidence (PMID 21454704; Homo sapiens): We find that the interaction of lc8 with [this protein] depends on a (k/r)xtqt motif adjacent to the [this protein] c-terminal coiled coil motif, results in [this protein] multimerization, and increases the rate of [this protein] autoactivation. Lc8 binding to [this protein] is regulated by [this protein] activity through the autophosphorylation of ser(944), a residue immediately n-terminal to the (k/r)xtqt motif.
- PLK1 (Serine/threonine-protein kinase PLK1) up-regulates the activity of [this protein] by phosphorylation at Thr210 (SEYSMAEtLVGTPYY).
  Evidence (PMID 21642957; Homo sapiens, HeLa cell; done): We now identify Plk1 as [this protein] direct activator and propose a two-step activation mechanism that involves [this protein] sequential phosphorylation by CDK1 and Plk1. while CDK1 activity is necessary for [this protein] phosphorylation in mitosis and the resulting change in electrophoretical mobility, [this protein] Thr210 phosphorylation and mitotic activation requires both CDK1 and Plk1.
- dabrafenib (chemical) down-regulates the activity of [this protein] by chemical inhibition.
  Evidence (PMID 29112787; Homo sapiens, 1205-Lu cell): We have identified dabrafenib as a potent inhibitor of [this protein] and CDK16, and our studies suggest that inhibition of these kinases may have activity against cancers that do not harbor BRAF mutations. We confirmed [this protein] to be a potent target of dabrafenib by in vitro kinase assays, with inhibition of [this protein] observed in the single-digit nanomolar range.

Regulated entity: NEK9
Identifier: Q8TD19
Protein name: Serine/threonine-protein kinase Nek9